# Glial fibrillary acidic protein (GFAP, UniProt P14136)

Organism: Homo sapiens

## Function
GFAP, a class-III intermediate filament, is a cell-specific marker that, during the development of the central nervous system, distinguishes astrocytes from other glial cells.

## Reactions it takes part in
Deoxyribonucleic acid (DNA) => Glial fibrillary acidic protein
Glial fibrillary acidic protein => Differentiation
Glial fibrillary acidic protein => Major prion protein (PRNP)